Pathway figure: Biosynthesis of polyunsaturated fatty acids in trypanosomatids
Paper: Role of Heme and Heme-Proteins in Trypanosomatid Essential Metabolic Pathways. Karina E. J. Tripodi, et al. Enzyme Res. 2011;2011:873230. PMC3092630, F4

Caption: Biosynthesis of polyunsaturated fatty acids in trypanosomatids. This is an important pathway that takes place in trypanosomatids and has been recently described [, ]. Cytochrome b5 operates as the electron donor for desaturation, both as an independent enzyme or as a domain at the N-terminus of the desaturase (wildcards). Δ12, Δ15 (ω3) and Δ4-desaturases are absent from mammalian hosts and are potential targets for trypanocidal agents.
